SynGO synapse annotation of Chmp2b
GO-CAM causal activity model. Organism: Rattus norvegicus.
Rationale: Authors investigate the role of Chmp2b by using a control or Chmp2b-targeting shRNA. Hippocampal 16DIV cultures were transfected with these constructs and neurons were analyzed 2 days later. Depletion of Chmp2b induced a reduction of the density of postsynaptic spines, an effect that was mimicked by a Chmp2b construct unable to bind endogenous Chmp4b, which suggests the involvement of both proteins in the process. These data was supported by a reduction in the frequency of mEPSCs in neurons transfected with the Chmp2b-shRNA. Moreover, Golgi impregnations of CA1 neurons from WT and KD mice, showed that the total density of spines was significatively reduced in KD animals, which was further confirmed by counting asymmetric synapses in electro micrographs of the hippocampus striatum radiatum. 18/11/2017 Pim - Fig.8 shows the involvement of Chmp2b in the stimulus dependent (cLTP) change in spine morphology.. Experimental description: M&M: -Pregnant Oncins France souche A (OFA; a substrain of Sprague Dawley) rats (Charles River) were used for primary neuron cultures, and 2-month-old OFA rats of both sexes were used for biochemical analysis of brain tissue. -The pSuper-mCherry vector was described by Belly et al. (2010) and expresses the inserted shRNA together with mCherry. The Chmp2b-specific shRNA (Lee et al., 2007; Belly et al., 2010) and the GFP-specific shRNA [previously shown by Alvarez et al. (2006). -Three-month-old male C57BL/6 mice and 1.3-month-old female Chmp2b KO mice (here called KD mice since knock-out is incomplete; Ghazi-Noori et al., 2012) or female WT littermates (on C57BL/6 background) were used for immunohistochemistry and electron microscopy (EM) studies. From Berry et al., 2010: The shRNA targeted the rat CHMP2B sequence at positions 578-596 (5'-GACACTACAAACAATGCAG-3') according to Lee et al. (Lee et al., 2007) and the encoding oligonucleotide was cloned between the HindIII and BglII sites of pSuper-mCherry. 18/11/2017 - Overexpressed Chmp2b protien is of human species. Traced back to PMID:20699355: " The wild-type human CHMP2B cDNA was cloned from HeLa cells by RT-PCR..."
Gene products: Chmp2b

Annotated activities:
1. activity of Chmp2b [RNAi, confocal microscopy, over expression analysis, patch-clamp recording: PMID 25698751]
   part of: modulation of chemical synaptic transmission (occurs in glutamatergic synapse (part of hippocampal formation)) [PMID 25698751]